Neotrehalosadiamine biosynthesis: ntdA, ntdB, ntdC (SMP0565218)

Organism: Bacillus subtilis (strain 168)
Category: Metabolite Pathway / Signaling

Summary
The regulation of the ntdABC operon. The operon is activated by ntdR (NTD biosynthesis operon regulator) and neotrehalosadiamine. The operon is inhibited by glcP (Glucose/mannose transporter). NtdR is required for the proper function of crp in transcription of the operon and ntdR cannot bind to the promoter without neotrehalosadiamine. GlcP controls the amount of glucose that is present inside the cell (acts as a glucose sensor), therefore, it indirectly inhibits ntdR function. There are three products from this operon: ntdA (3-oxo-glucose-6-phosphate:glutamate aminotransferase), ntdB (Kanosamine-6-phosphate phosphatase) and ntdC (Glucose-6-phosphate 3-dehydrogenase). These products are all enzymes used in the biosynthesis of neotrehalosadiamine from glucose. NtdC is used to turn D-glucose-6-phosphate (imported into the cell by ptsG: PTS system glucose-specific EIICBA component) to 3-dehydro-D-glucose-6-phosphate. NtdA is used to turn 3-dehydro-D-glucose-6-phosphate to D-kanosamine-6-phosphate. NtdB is used to turn D-kanosamine-6-phosphate to kanosamine. The process of kanosamine to neotrehalosadiamine is unknown.

Genes in the diagram
ntdR, glcP, ntdA, ntdB, ntdC, ptsG

Compounds and other labels in the diagram
D-Glucose; Glucose; L-Glutamic acid; NAD; NADH; Oxoglutaric acid; Phosphate; Promoter; Pyridoxal 5'-phosphate; terminator; β-D-Glucose 6-phosphate

References
PMID 33619155, PMID 5566979, PMID 24097983, PMID 14612444, PMID 6280141, PMID 6280140, PMID 9278503